GW 4064
Homo sapiens, Comparative Toxicogenomics Database, MeSH C412815

GW 4064 results in increased expression of mRNA:
- BUB1, BUB1B, CCNA2, CCNB1, CCND1, CCNE1, CCNE2, CDC20, CDC25C, CDC45, CDC6, CDC7, CDK1, CDK2, CDKN2C, CHEK1, CHEK2, CSF1, CSF2, DBF4, ESPL1, IL1B, IL4R, IL6, MAD2L1, MCM2, MCM4, MCM5, MCM6, MCM7, MYC, ORC1, ORC6, SFN, SKP2, TBX3, TGFB3, TTK, WEE1 (PMID 31437187)
- ACADS, ACOT7, ACSL3, ACSL5, AGPAT1, AGPAT2, APOA5, APOC4, DHDDS, ELOVL1, GPAT3, HMGCR, PLIN2, PPARG, SLC27A2 (PMID 30611723)
- NR1H4, SLC51A, SLC51B (PMID 22178739)
- ABCG5, ADH1A (PMID 34767876)
- FGF19, NR0B2 (PMID 16269825)
- ICAM1, VCAM1 (PMID 16582018)
- ABCB11 (PMID 12519787)
- ABCB4 (PMID 14527955)
- FABP6 (PMID 35224661)
- KNG1 (PMID 15307955)
- SOD3 (PMID 25496033)

GW 4064 results in decreased expression of mRNA:
- ACADL, ACADM, ACAT1, ACOT12, ACOT6, ACOX2, APOB, CYP2B6, CYP2E1, CYP4A11, DGAT1, DGAT2, FABP1, LIPC, LPIN1, LPIN2, LPIN3, MLXIPL, MTTP, NR1H4, NR1I3, PCK1, PDSS1, SCD (PMID 30611723)
- ABCA1, ACOX1, ASGR1, CDKN2B, CYP7A1, HMGCS2, HNF4A, MYLIP, PDK4 (PMID 31437187)
- CDKN1A, TP53 (PMID 28496032)
- PON1, SREBF1 (PMID 16269825)
- ABCG2 (PMID 34217791)
- SULT2A1 (PMID 16946559)

GW 4064 results in decreased expression of protein:
- CTNNB1, CTSB, ITGB3, MMP2 (PMID 38216027)
- CDKN1A, TP53 (PMID 28496032)
- APOA1 (PMID 19445040)
- POU5F1 (PMID 31932555)

GW 4064 affects the expression of mRNA:
- HNF4A, PPARA (PMID 31437187)

GW 4064 results in increased expression of protein:
- CDH1 (PMID 38216027)

GW 4064 binds to protein:
- NR1H4 (PMID 12519787)

GW 4064 results in increased activity of protein:
- NR1H4 (PMID 17567710)

GW 4064 results in increased phosphorylation of protein:
- RB1 (PMID 31437187)

GW 4064 results in increased expression of:
- VIPR1 (PMID 16037943)

Interactions in context:
- alpha-Linolenic Acid promotes the reaction [GW 4064 results in increased expression of ABCB11 mRNA] (PMID 15307955)
- Arachidonic Acid promotes the reaction [GW 4064 results in increased expression of ABCB11 mRNA] (PMID 15307955)
- Clavulanic Acid inhibits the reaction [GW 4064 results in increased expression of ABCB11 mRNA] (PMID 34767876)
- Docosahexaenoic Acids promotes the reaction [GW 4064 results in increased expression of ABCB11 mRNA] (PMID 15307955)
- epigallocatechin gallate inhibits the reaction [GW 4064 results in increased expression of ABCB11 mRNA] (PMID 22178739)
- LG 100268 inhibits the reaction [GW 4064 results in increased expression of ABCB11 mRNA] (PMID 12519787)
- [pregna-4,17-diene-3,16-dione co-treated with GW 4064] results in increased expression of ABCB11 mRNA (PMID 12525500)
- pregna-4,17-diene-3,16-dione inhibits the reaction [GW 4064 results in increased expression of ABCB11 mRNA] (PMID 34767876)
- tri-o-cresyl phosphate inhibits the reaction [GW 4064 results in increased expression of ABCB11 mRNA] (PMID 39929294)
- [[GW 4064 binds to and results in increased activity of NR1H4 protein] which binds to ABCB4 promoter] which results in increased expression of ABCB4 mRNA (PMID 14527955, 14527955)
- GW 4064 inhibits the reaction [Ethanol results in increased expression of ABCG2 mRNA] (PMID 34217791)
- Clavulanic Acid inhibits the reaction [GW 4064 results in increased expression of ABCG5 mRNA] (PMID 34767876)
- GW 4064 inhibits the reaction [Clavulanic Acid results in decreased expression of ABCG5 mRNA] (PMID 34767876)
- GW 4064 inhibits the reaction [pregna-4,17-diene-3,16-dione results in decreased expression of ABCG5 mRNA] (PMID 34767876)
- pregna-4,17-diene-3,16-dione inhibits the reaction [GW 4064 results in increased expression of ABCG5 mRNA] (PMID 34767876)
- [GW 4064 co-treated with Oleic Acid] results in decreased expression of ACAA2 mRNA (PMID 30611723)
- [GW 4064 co-treated with Oleic Acid] results in decreased expression of ACACA mRNA (PMID 30611723)
- [GW 4064 co-treated with Oleic Acid] results in decreased expression of ACACB mRNA (PMID 30611723)
- [GW 4064 co-treated with Oleic Acid] results in decreased expression of ACADL mRNA (PMID 30611723)
- [GW 4064 co-treated with Oleic Acid] results in decreased expression of ACADM mRNA (PMID 30611723)
- [GW 4064 co-treated with Oleic Acid] results in decreased expression of ACADS mRNA (PMID 30611723)
- [GW 4064 co-treated with Oleic Acid] results in decreased expression of ACADVL mRNA (PMID 30611723)
- [GW 4064 co-treated with Oleic Acid] results in decreased expression of ACAT1 mRNA (PMID 30611723)
- [GW 4064 co-treated with Oleic Acid] results in decreased expression of ACAT2 mRNA (PMID 30611723)
- [GW 4064 co-treated with Oleic Acid] results in decreased expression of ACLY mRNA (PMID 30611723)
- [GW 4064 co-treated with Oleic Acid] results in decreased expression of ACOT1 mRNA (PMID 30611723)
- [GW 4064 co-treated with Oleic Acid] results in decreased expression of ACOT12 mRNA (PMID 30611723)
- [GW 4064 co-treated with Oleic Acid] results in decreased expression of ACOT4 mRNA (PMID 30611723)
- [GW 4064 co-treated with Oleic Acid] results in decreased expression of ACOT6 mRNA (PMID 30611723)
- [GW 4064 co-treated with Oleic Acid] results in decreased expression of ACOT7 mRNA (PMID 30611723)
- [GW 4064 co-treated with Oleic Acid] results in decreased expression of ACOT8 mRNA (PMID 30611723)
- [GW 4064 co-treated with Oleic Acid] results in decreased expression of ACOX1 mRNA (PMID 30611723)
- [GW 4064 co-treated with Oleic Acid] results in decreased expression of ACOX2 mRNA (PMID 30611723)
- [GW 4064 co-treated with Oleic Acid] results in decreased expression of ACSL3 mRNA (PMID 30611723)
- [GW 4064 co-treated with Oleic Acid] results in decreased expression of ACSL4 mRNA (PMID 30611723)
- Clavulanic Acid inhibits the reaction [GW 4064 results in increased expression of ADH1A mRNA] (PMID 34767876)
- GW 4064 inhibits the reaction [Clavulanic Acid results in decreased expression of ADH1A mRNA] (PMID 34767876)
- GW 4064 inhibits the reaction [pregna-4,17-diene-3,16-dione results in decreased expression of ADH1A mRNA] (PMID 34767876)
- pregna-4,17-diene-3,16-dione inhibits the reaction [GW 4064 results in increased expression of ADH1A mRNA] (PMID 34767876)
- [GW 4064 co-treated with Oleic Acid] results in decreased expression of AGPAT1 mRNA (PMID 30611723)
- [GW 4064 co-treated with Oleic Acid] results in increased expression of APOA5 mRNA (PMID 30611723)
- [GW 4064 co-treated with Oleic Acid] results in decreased expression of APOB mRNA (PMID 30611723)
- [GW 4064 co-treated with Oleic Acid] results in decreased expression of APOC4 mRNA (PMID 30611723)
- [GW 4064 co-treated with Oleic Acid] results in decreased expression of APOE mRNA (PMID 30611723)
- [GW 4064 co-treated with Oleic Acid] results in increased expression of CD36 mRNA (PMID 30611723)
- [GW 4064 co-treated with Oleic Acid] results in decreased expression of COX10 mRNA (PMID 30611723)
- [GW 4064 co-treated with Oleic Acid] results in decreased expression of CPT1A mRNA (PMID 30611723)
- [GW 4064 co-treated with Oleic Acid] results in decreased expression of CPT2 mRNA (PMID 30611723)
- Ammonium Chloride inhibits the reaction [GW 4064 results in decreased expression of CTNNB1 protein] (PMID 38216027)
- benzyloxycarbonylleucyl-leucyl-leucine aldehyde inhibits the reaction [GW 4064 results in decreased expression of CTNNB1 protein] (PMID 38216027)
- Ammonium Chloride inhibits the reaction [GW 4064 results in decreased expression of CTSB protein] (PMID 38216027)
- [GW 4064 co-treated with Oleic Acid] results in decreased expression of CYP2B6 mRNA (PMID 30611723)
- [GW 4064 co-treated with Oleic Acid] results in decreased expression of CYP2E1 mRNA (PMID 30611723)
- [GW 4064 co-treated with Oleic Acid] results in decreased expression of CYP4A11 mRNA (PMID 30611723)
- [GW 4064 co-treated with Oleic Acid] results in decreased expression of DECR1 mRNA (PMID 30611723)
- [GW 4064 co-treated with Oleic Acid] results in decreased expression of DGAT1 mRNA (PMID 30611723)
- [GW 4064 co-treated with Oleic Acid] results in decreased expression of DGAT2 mRNA (PMID 30611723)
- [GW 4064 co-treated with Oleic Acid] results in decreased expression of DHDDS mRNA (PMID 30611723)
- [GW 4064 co-treated with Oleic Acid] results in decreased expression of ECH1 mRNA (PMID 30611723)
- [GW 4064 co-treated with Oleic Acid] results in decreased expression of ECHS1 mRNA (PMID 30611723)
- [GW 4064 co-treated with Oleic Acid] results in decreased expression of EHHADH mRNA (PMID 30611723)
- [GW 4064 co-treated with Oleic Acid] results in decreased expression of ELOVL5 mRNA (PMID 30611723)
- [GW 4064 co-treated with Oleic Acid] results in decreased expression of ELOVL6 mRNA (PMID 30611723)
- [GW 4064 co-treated with Oleic Acid] results in decreased expression of FABP1 mRNA (PMID 30611723)
- [GW 4064 co-treated with Oleic Acid] results in decreased expression of FASN mRNA (PMID 30611723)
- [GW 4064 co-treated with Oleic Acid] results in decreased expression of FDFT1 mRNA (PMID 30611723)
- [GW 4064 results in increased activity of NR1H4 protein] which binds to FGF19 promoter (PMID 22561792)
- [[GW 4064 results in increased activity of NR1H4 protein] which binds to FGF19 promoter] which results in increased expression of FGF19 mRNA (PMID 22561792, 22561792)
- [GW 4064 co-treated with Oleic Acid] results in decreased expression of FNTA mRNA (PMID 30611723)
- [GW 4064 co-treated with Oleic Acid] results in decreased expression of FNTB mRNA (PMID 30611723)
- [GW 4064 co-treated with Oleic Acid] results in decreased expression of GGPS1 mRNA (PMID 30611723)
- [GW 4064 co-treated with Oleic Acid] results in decreased expression of GPAT3 mRNA (PMID 30611723)
- [GW 4064 co-treated with Oleic Acid] results in decreased expression of GPAT4 mRNA (PMID 30611723)
- [GW 4064 co-treated with Oleic Acid] results in decreased expression of HADH mRNA (PMID 30611723)
- [GW 4064 co-treated with Oleic Acid] results in decreased expression of HADHA mRNA (PMID 30611723)
- GW 4064 inhibits the reaction [TNF protein results in increased expression of IL1B mRNA] (PMID 21242261)
- [GW 4064 co-treated with Oleic Acid] results in decreased expression of IL6 mRNA (PMID 30611723)
- benzyloxycarbonylleucyl-leucyl-leucine aldehyde inhibits the reaction [GW 4064 results in decreased expression of ITGB3 protein] (PMID 38216027)
- alpha-Linolenic Acid inhibits the reaction [GW 4064 results in increased expression of KNG1 mRNA] (PMID 15307955)
- Arachidonic Acid inhibits the reaction [GW 4064 results in increased expression of KNG1 mRNA] (PMID 15307955)
- Docosahexaenoic Acids inhibits the reaction [GW 4064 results in increased expression of KNG1 mRNA] (PMID 15307955)
- [GW 4064 co-treated with Oleic Acid] results in decreased expression of LIPC mRNA (PMID 30611723)
- [GW 4064 co-treated with Oleic Acid] results in decreased expression of LPIN1 mRNA (PMID 30611723)
- [GW 4064 co-treated with Oleic Acid] results in decreased expression of LPIN2 mRNA (PMID 30611723)
- [GW 4064 co-treated with Oleic Acid] results in decreased expression of LPIN3 mRNA (PMID 30611723)
- GW 4064 inhibits the reaction [Hydrogen Peroxide results in increased phosphorylation of MAPK8 protein] (PMID 25496033)
- NR1H4 promotes the reaction [GW 4064 inhibits the reaction [Hydrogen Peroxide results in increased phosphorylation of MAPK8 protein]] (PMID 25496033)
- SOD3 promotes the reaction [GW 4064 inhibits the reaction [Hydrogen Peroxide results in increased phosphorylation of MAPK8 protein]] (PMID 25496033)
- GW 4064 inhibits the reaction [Hydrogen Peroxide results in increased phosphorylation of MAPK9 protein] (PMID 25496033)
- NR1H4 promotes the reaction [GW 4064 inhibits the reaction [Hydrogen Peroxide results in increased phosphorylation of MAPK9 protein]] (PMID 25496033)
- SOD3 promotes the reaction [GW 4064 inhibits the reaction [Hydrogen Peroxide results in increased phosphorylation of MAPK9 protein]] (PMID 25496033)
- [GW 4064 co-treated with Oleic Acid] results in decreased expression of MCAT mRNA (PMID 30611723)
- [GW 4064 co-treated with Oleic Acid] results in decreased expression of MECR mRNA (PMID 30611723)
- [GW 4064 co-treated with Oleic Acid] results in decreased expression of MLXIPL mRNA (PMID 30611723)
- Ammonium Chloride inhibits the reaction [GW 4064 results in decreased expression of MMP2 protein] (PMID 38216027)
- [GW 4064 co-treated with Oleic Acid] results in decreased expression of MTTP mRNA (PMID 30611723)
- GW 4064 promotes the reaction [NCOA1 protein binds to NR1H4 protein] (PMID 21256005)
- GW 4064 promotes the reaction [NR1H4 protein binds to NCOA1 protein] (PMID 14684751)
- epigallocatechin gallate inhibits the reaction [GW 4064 results in increased expression of NR0B2 mRNA] (PMID 22178739)
- [GW 4064 binds to and results in increased activity of NR1H4 protein] which results in increased expression of NR0B2 mRNA (PMID 22540009)
- [GW 4064 co-treated with Oleic Acid] results in increased expression of NR0B2 mRNA (PMID 30611723)
- epigallocatechin gallate inhibits the reaction [GW 4064 results in increased activity of NR1H4 protein] (PMID 22178739)
- epigallocatechin gallate inhibits the reaction [GW 4064 results in increased expression of NR1H4 mRNA] (PMID 22178739)
- GW 4064 binds to and results in increased activity of NR1H4 protein (PMID 12525500, 14527955, 14684751)
- [GW 4064 binds to and results in increased activity of NR1H4 protein] which results in increased expression of SCARB1 mRNA (PMID 22540009)
- [GW 4064 co-treated with Oleic Acid] results in decreased expression of NR1H4 mRNA (PMID 30611723)
- GW 4064 inhibits the reaction [Chenodeoxycholic Acid results in increased activity of NR1H4 protein] (PMID 25257666)
- GW 4064 inhibits the reaction [cholyl-lysylfluorescein binds to NR1H4 protein modified form] (PMID 36709907)
- GW 4064 inhibits the reaction [TNF protein results in increased expression of NR1H4 mRNA] (PMID 21242261)
- GW 4064 promotes the reaction [NR1H4 protein binds to SOD3 promoter] (PMID 25496033)
- GW 4064 promotes the reaction [NR1H4 protein results in increased export of Taurocholic Acid] (PMID 22961653)
- [GW 4064 results in increased activity of NR1H4 protein] which results in increased expression of UGT1A3 mRNA (PMID 20189675)
- [GW 4064 co-treated with Oleic Acid] results in decreased expression of NR1I3 mRNA (PMID 30611723)
- [GW 4064 co-treated with Oleic Acid] results in decreased expression of PCK1 mRNA (PMID 30611723)
- [GW 4064 co-treated with Oleic Acid] results in decreased expression of PDSS1 mRNA (PMID 30611723)
- [GW 4064 co-treated with Oleic Acid] results in decreased expression of PECR mRNA (PMID 30611723)
- [GW 4064 co-treated with Oleic Acid] results in decreased expression of PLPP6 mRNA (PMID 30611723)
- pyrazolanthrone inhibits the reaction [GW 4064 results in decreased expression of PON1 mRNA] (PMID 16269825)
- [GW 4064 co-treated with Oleic Acid] results in decreased expression of PPARA mRNA (PMID 30611723)
- [GW 4064 co-treated with Oleic Acid] results in decreased expression of PPARG mRNA (PMID 30611723)
- [GW 4064 co-treated with Oleic Acid] results in decreased expression of RABGGTA mRNA (PMID 30611723)
- [GW 4064 co-treated with Oleic Acid] results in decreased expression of RABGGTB mRNA (PMID 30611723)
- [GW 4064 co-treated with Oleic Acid] results in decreased expression of SCD mRNA (PMID 30611723)
- [GW 4064 co-treated with Oleic Acid] results in decreased expression of SCD5 mRNA (PMID 30611723)
- [GW 4064 co-treated with Oleic Acid] results in decreased expression of SCP2 mRNA (PMID 30611723)
- GW 4064 inhibits the reaction [deoxynivalenol results in decreased expression of SLC10A2 mRNA] (PMID 35224661)
- [GW 4064 co-treated with Oleic Acid] results in decreased expression of SLC25A20 mRNA (PMID 30611723)
- [GW 4064 co-treated with Oleic Acid] results in decreased expression of SLC27A1 mRNA (PMID 30611723)
- [GW 4064 co-treated with Oleic Acid] results in decreased expression of SLC27A2 mRNA (PMID 30611723)
- Clavulanic Acid inhibits the reaction [GW 4064 results in increased expression of SLC51A mRNA] (PMID 34767876)
- epigallocatechin gallate inhibits the reaction [GW 4064 results in increased expression of SLC51A mRNA] (PMID 22178739)
- epigallocatechin gallate inhibits the reaction [GW 4064 results in increased expression of SLC51B mRNA] (PMID 22178739)
- [GW 4064 co-treated with Oleic Acid] results in decreased expression of SREBF1 mRNA (PMID 30611723)
- [GW 4064 co-treated with Oleic Acid] results in decreased expression of TECR mRNA (PMID 30611723)
- Alitretinoin inhibits the reaction [GW 4064 results in increased expression of VIPR1] (PMID 16037943)

Effects on cell and tissue processes:
- GW 4064 affects mitotic cell cycle process, in Liver, Cell Line (PMID 31437187)
- [GW 4064 affects mitotic cell cycle process] which results in decreased mitotic G1 phase, in Liver, Cell Line (PMID 31437187)
- [GW 4064 affects mitotic cell cycle process] which results in increased mitotic G2 phase, in Liver, Cell Line (PMID 31437187)
- [GW 4064 affects mitotic cell cycle process] which results in increased mitotic S phase, in Liver, Cell Line (PMID 31437187)
- GW 4064 results in increased positive regulation of cell population proliferation, in Kidney, Cell Line, Tumor (PMID 28496032)
- GW 4064 inhibits the reaction [Hydrogen Peroxide results in increased positive regulation of reactive oxygen species biosynthetic process], in Hep G2 Cells (PMID 25496033)
- NR1H4 promotes the reaction [GW 4064 inhibits the reaction [Hydrogen Peroxide results in increased positive regulation of reactive oxygen species biosynthetic process]], in Hep G2 Cells (PMID 25496033)
- SOD3 promotes the reaction [GW 4064 inhibits the reaction [Hydrogen Peroxide results in increased positive regulation of reactive oxygen species biosynthetic process]], in Hep G2 Cells (PMID 25496033)
- benzyloxycarbonylleucyl-leucyl-leucine aldehyde inhibits the reaction [GW 4064 results in decreased wound healing, spreading of cells], in Urinary Bladder, Cell Line, Tumor (PMID 38216027)
- GW 4064 results in decreased wound healing, spreading of cells, in Urinary Bladder, Cell Line, Tumor (PMID 38216027)
